Organism: Pseudomonas entomophila (strain DSM 28517 / CCUG 61470 / CECT 7985 / L48)

Sub-pathway: menaquinol from 1,4-dihydroxy-2-naphthoate
Step 2 of 2: Ubiquinone/menaquinone biosynthesis C-methyltransferase UbiE, gene ubiE (PSEEN5073), UniProt Q1I3T0, EC 2.1.1.163, 2.1.1.201
  a 2-demethylmenaquinol + S-adenosyl-L-methionine = a menaquinol + S-adenosyl-L-homocysteine + H(+) [RHEA:42640]
  a 2-methoxy-6-(all-trans-polyprenyl)benzene-1,4-diol + S-adenosyl-L-methionine = a 5-methoxy-2-methyl-3-(all-trans-polyprenyl)benzene-1,4-diol + S-adenosyl-L-homocysteine + H(+) [RHEA:28286]
  Function: Methyltransferase required for the conversion of demethylmenaquinol (DMKH2) to menaquinol (MKH2) and the conversion of 2-polyprenyl-6-methoxy-1,4-benzoquinol (DDMQH2) to 2-polyprenyl-3-methyl-6-methoxy-1,4-benzoquinol (DMQH2).
  Evidence for the pathway: by sequence model

Pathway: menaquinone biosynthesis (quinol/quinone metabolism) in Pseudomonas entomophila (strain DSM 28517 / CCUG 61470 / CECT 7985 / L48).
